Desmopressin Drug Metabolism Action Pathway (SMP0142588)

Organism: Homo sapiens
Category: Metabolite Pathway / Drug Action

Compounds and other labels in the diagram:
Desmopressin